microRNA: hsa-miR-4659a-5p
Species: Homo sapiens
Database: miRTarBase
Content: experimentally tested microRNA to target interactions; genes are those of the organism named

Weak evidence from HITS-CLIP, PMID 19536157 (3):
- C1RL (complement C1r subcomponent like)
- LETM2 (leucine zipper and EF-hand containing transmembrane protein 2)
- HNF4A (hepatocyte nuclear factor 4 alpha)

Weak evidence from HITS-CLIP, PMID 21572407 (1):
NWD1

Weak evidence from HITS-CLIP, PMID 23313552 (6):
NR4A3, EEIG2, TRPM7, PCGF5, TSLIG3B, VMA12

Weak evidence from HITS-CLIP, PMID 23824327 (22):
- ANGEL2 (angel homolog 2)
- BTBD7 (BTB domain containing 7)
- ZNF274 (zinc finger protein 274)
- ST8SIA4 (ST8 alpha-N-acetyl-neuraminide alpha-2,8-sialyltransferase 4)
- ALG14 (ALG14 UDP-N-acetylglucosaminyltransferase subunit)
- EBF1 (EBF transcription factor 1)
- HMGA1 (high mobility group AT-hook 1)
- SERPINA3 (serpin family A member 3)
- NDUFB5 (NADH:ubiquinone oxidoreductase subunit B5)
- RBMXL1 (RBMX like 1)
- LENG9 (leukocyte receptor cluster member 9)
- TIMM8B (translocase of inner mitochondrial membrane 8 homolog B)
- ZNF639 (zinc finger protein 639)
- IPO9 (importin 9)
- MICAL2 (microtubule associated monooxygenase, calponin and LIM domain containing 2)
- MVK (mevalonate kinase)
- GPR26 (G protein-coupled receptor 26)
- RRAGC (Ras related GTP binding C)
- PRDM10 (PR/SET domain 10)
- TRPS1 (transcriptional repressor GATA binding 1)
- RFX1 (regulatory factor X1)
- SOX4 (SRY-box transcription factor 4)

Weak evidence from HITS-CLIP, PMID 27418678 (1):
SP110

Weak evidence from PAR-CLIP, HITS-CLIP, PMID 21572407 (1):
- DBN1 (drebrin 1)

Weak evidence from PAR-CLIP, PMID 20371350 (5):
SEPHS1, WDR26, RPS14, LRRC58, BRPF3

Weak evidence from PAR-CLIP, PMID 21572407 (7):
BOC, CCNG1, PPP1CB, RBM38, SNX4, VLDLR, ZNF138

Weak evidence from PAR-CLIP, PMID 22012620 (7):
ADCY7, AFF4, GGCX, PDIK1L, PLGRKT, RAB41, TCN2

Weak evidence from PAR-CLIP, PMID 22100165 (1):
- CDCP1 (CUB domain containing protein 1)

Weak evidence from PAR-CLIP, PMID 22291592 (1):
PITPNM3

Weak evidence from PAR-CLIP, PMID 23446348 (7):
ABCG8, CD38, CHRM3, GDPD1, GSG1, NOM1, SBNO1

Weak evidence from PAR-CLIP, PMID 23592263 (4):
- EEF1A1 (eukaryotic translation elongation factor 1 alpha 1)
- RAB6C (RAB6C, member RAS oncogene family)
- SNRPE (small nuclear ribonucleoprotein polypeptide E)
- VMP1 (vacuole membrane protein 1)

Weak evidence from PAR-CLIP, PMID 24398324 (3):
- DENND4C (DENN domain containing 4C)
- SVOP (SV2 related protein)
- TMED4 (transmembrane p24 trafficking protein 4)

Weak evidence from PAR-CLIP, PMID 26701625 (3):
- NANP (N-acetylneuraminic acid phosphatase)
- NFIC (nuclear factor I C)
- SELENON (selenoprotein N)

Weak evidence from PAR-CLIP, PMID 27292025 (2):
DPM2, SALL1
